Timrepigene emparvovec Drug Metabolism (SMP0130071)

Organism: Homo sapiens
Category: Metabolic

Compounds and other labels in the diagram
Amino acids; Protein